methylarsonic acid (Homo sapiens): relations recorded in Comparative Toxicogenomics Database

methylarsonic acid is produced from Arsenic; arsenite(3-).
methylarsonic acid is used to produce dimethylarsinic acid; dimethylarsinous acid; methylarsonous acid.
methylarsonic acid reacts with arsenite(3-); methylarsonous acid.